Curated chemical-gene interactions, Comparative Toxicogenomics Database
Organism: Aedes aegypti

Interactions in context:
- [Dopamine results in increased activity of DOP1 protein] which results in increased abundance of the compound (PMID 22292096)
- Amitriptyline inhibits the reaction [[Dopamine results in increased activity of DOP1R2 protein] which results in increased abundance of the compound] (PMID 22292096)
- Butaclamol inhibits the reaction [[Dopamine results in increased activity of DOP1R2 protein] which results in increased abundance of the compound] (PMID 22292096)
- Clozapine inhibits the reaction [[Dopamine results in increased activity of DOP1R2 protein] which results in increased abundance of the compound] (PMID 22292096)
- [Dopamine results in increased activity of DOP1R2 protein] which results in increased abundance of the compound (PMID 22292096)
- Doxepin inhibits the reaction [[Dopamine results in increased activity of DOP1R2 protein] which results in increased abundance of the compound] (PMID 22292096)
- Flupenthixol inhibits the reaction [[Dopamine results in increased activity of DOP1R2 protein] which results in increased abundance of the compound] (PMID 22292096)
- Methiothepin inhibits the reaction [[Dopamine results in increased activity of DOP1R2 protein] which results in increased abundance of the compound] (PMID 22292096)
- Mianserin inhibits the reaction [[Dopamine results in increased activity of DOP1R2 protein] which results in increased abundance of the compound] (PMID 22292096)
- SCH 23390 inhibits the reaction [[Dopamine results in increased activity of DOP1R2 protein] which results in increased abundance of the compound] (PMID 22292096)

Compound: Cyclic AMP (MeSH D000242)
